Organism: Homo sapiens
Source: CancerGeneCensus, genetics

Members (441):
ABI1, ABL1, ABL2, ACKR3, ACSL3, ACSL6, ACVR1, AFDN, AFF1, AFF3, AFF4, AKAP9, AKT1, AKT2, ALDH2, ALK, AR, ARHGAP26, ARHGEF12, ARNT, ASPSCR1, ATF1, ATIC, ATP1A1, ATP2B3, ATR, BCL10, BCL11A, BCL11B, BCL2, BCL3, BCL6, BCL7A, BCL9, BCR, BIRC3, BRAF, BRD3, BRD4, BTG1, BTK, CACNA1D, CALR, CAMTA1, CANT1, CARD11, CARS1, CBFA2T3, CBFB, CCDC6
CCNB1IP1, CCND1, CCND2, CCND3, CCNE1, CD274, CD74, CD79A, CD79B, CDH11, CDK4, CDK6, CDX2, CEBPA, CEP43, CEP89, CHCHD7, CHD4, CHIC2, CIITA, CLIP1, CLP1, CLTC, CLTCL1, CNBP, CNTRL, COL1A1, COX6C, CREB1, CREB3L1, CREB3L2, CRLF2, CRTC1, CRTC3, CSF3R, CTCF, CTNNB1, CUX1, CXCR4, DCTN1, DDIT3, DDR2, DDX10, DDX5, DDX6, DEK, DNAJB1, DNMT3A, EBF1, EGFR
EIF3E, EIF4A2, ELF4, ELK4, ELL, ELN, EML4, EPAS1, EPS15, ERBB2, ERBB3, ERBB4, ERC1, ERG, ESR1, ETNK1, ETV1, ETV4, ETV5, ETV6, EWSR1, EZH2, EZR, FAM131B, FCGR2B, FCRL4, FEV, FGFR1, FGFR2, FGFR3, FGFR4, FHIT, FIP1L1, FLI1, FLT3, FLT4, FNBP1, FOXA1, FOXL2, FOXO1, FOXO3, FOXO4, FOXP1, FSTL3, FUS, GAS7, GATA1, GATA2, GMPS, GNA11
GNAQ, GNAS, GOLGA5, GOPC, GPHN, H3-3A, H3C11, H4C4, HERPUD1, HEY1, HIF1A, HIP1, HLA-A, HLF, HMGA1, HMGA2, HMGN2P46, HNRNPA2B1, HOOK3, HOXA11, HOXA13, HOXA9, HOXC11, HOXC13, HOXD11, HOXD13, HRAS, HSP90AA1, HSP90AB1, IDH1, IDH2, IKBKB, IL2, IL21R, IL6ST, IL7R, IRF4, ITK, JAK1, JAK2, JAK3, JAZF1, JUN, KAT6A, KAT6B, KCNJ5, KDM5A, KDR, KDSR, KIAA1549
KIF5B, KIT, KLF4, KLK2, KMT2A, KNL1, KRAS, KTN1, LASP1, LCK, LCP1, LHFPL6, LIFR, LMNA, LMO1, LMO2, LPP, LRIG3, LSM14A, LYL1, LZTR1, MAF, MAFB, MALT1, MAML2, MAP2K1, MAP2K2, MAPK1, MDM2, MDM4, MDS2, MECOM, MED12, MET, MITF, MLF1, MLLT1, MLLT10, MLLT11, MLLT3, MLLT6, MN1, MNX1, MPL, MRTFA, MSI2, MSN, MTCP1, MTOR, MUC1
MYB, MYC, MYCL, MYCN, MYD88, MYH11, MYH9, MYO5A, MYOD1, NAB2, NACA, NCKIPSD, NCOA1, NCOA2, NCOA4, NCOR2, NDRG1, NFATC2, NFE2L2, NFIB, NFKB2, NIN, NKX2-1, NONO, NPM1, NR4A3, NRAS, NRG1, NSD1, NSD2, NSD3, NT5C2, NTRK1, NTRK3, NUMA1, NUP214, NUP98, NUTM1, NUTM2B, NUTM2D, OLIG2, OMD, P2RY8, PAFAH1B2, PATZ1, PAX3, PAX5, PAX7, PAX8, PBX1
PCM1, PDCD1LG2, PDE4DIP, PDGFB, PDGFRA, PDGFRB, PER1, PICALM, PIERCE2, PIK3CA, PIM1, PLAG1, PLCG1, PML, POT1, POU2AF1, POU5F1, PPARG, PPFIBP1, PPM1D, PPP2R1A, PPP6C, PRCC, PRDM16, PREX2, PRKACA, PRRX1, PSIP1, PTEN, PTK6, PTPN11, PTPRK, PWWP2A, QKI, RABEP1, RAC1, RAD51B, RAF1, RALGDS, RANBP2, RAP1GDS1, RARA, RBM15, REL, RET, RHOA, RHOH, RMI2, RNF213, ROS1
RPL10, RPL22, RPL5, RPN1, RSPO2, RSPO3, RUNX1, RUNX1T1, SDC4, SEPTIN5, SEPTIN6, SEPTIN9, SET, SETBP1, SF3B1, SFPQ, SH3GL1, SHTN1, SLC34A2, SLC45A3, SMO, SND1, SNX29, SOX2, SPECC1, SRC, SRGAP3, SRSF2, SRSF3, SS18, SS18L1, SSX1, SSX2, SSX4, STAT3, STAT5B, STAT6, STIL, STRN, SUZ12, SYK, TAF15, TAL1, TAL2, TBX3, TCEA1, TCF12, TCF3, TCF7L2, TCL1A
TERT, TET1, TFE3, TFEB, TFG, TFPT, TFRC, THRAP3, TLX1, TLX3, TMPRSS2, TNFRSF17, TOP1, TPM3, TPM4, TPR, TRA, TRAF7, TRB, TRIM24, TRIM27, TRIM33, TRIP11, TRRAP, TSHR, U2AF1, USP6, USP8, VTI1A, WDCP, WIF1, WWTR1, XPO1, YWHAE, ZBTB16, ZCCHC8, ZFHX3, ZMYM2, ZNF331, ZNF384, ZNF521

Category: Dom